Pathway: lipopolysaccharide metabolism
Organism: Escherichia coli O157:H7 (strain EC4115 / EHEC)

Class: Bacterial outer membrane biogenesis

Member: Lipopolysaccharide core heptose(II)-phosphate phosphatase, gene ais (ECH74115_3393), UniProt B5YX43, EC 3.1.3.-
  Location: Periplasm
  Function: Catalyzes the dephosphorylation of heptose(II) of the outer membrane lipopolysaccharide core.
  Evidence for the pathway: by sequence model
